Possible Homo sapiens genes, matched automatically to the figure's text: CYP27A1, CYP7A1, CYP7B1, CYP8B1

Caption: Bile acid synthesis. Cholesterol is converted to two primary bile acids in human liver, CA and CDCA. Key regulated enzymes, CYP7A1, CYP8B1, CYP27A1, and CYP7B1, in the pathways are indicated. CYP7A1 initiates the classic (neutral) bile acid biosynthetic pathway in the liver. CYP27A1 initiates the alternative (acidic) pathway in the liver and macrophages. CA and CDCA are conjugated to glycine (G) and taurine (T). BACS and BAT are two key enzymes involved in amino conjugation of bile acids. In the intestine, conjugated CA and CDCA are deconjugated and then dehydroxylated at the 7α-position to the secondary bile acids DCA and LCA, respectively.
Paper: Bile acids: regulation of synthesis. John Y. L. Chiang. J Lipid Res. 2009 Oct;50(10):1955-1966. PMC2739756, F1
Pathway figure: Bile acid synthesis
